Possible Homo sapiens genes, matched automatically to the figure's text: CIT, MAL, CAT

Caption: Metabolic pathway map showing fold changes of leaf metabolite concentrations of Plantago lanceolata subjected to different precipitation and temperature treatments. The map shows a part of the primary metabolism as well as the biosynthesis of iridoid glycosides. Only some major pathway intermediates are shown; dashed arrows indicate that intermediates were omitted. The names of the metabolites that were found in P. lanceolata leaves in this study are written in black, whereas others are given in grey. The heatmap stripes (mean log2-scaled fold changes compared with the common control group) were derived from the cluster heatmap (); the corresponding colour bar (log2 scale and original scale) and order of treatments (same order as derived by clustering, see ) are given in the keys at the top. Full names of metabolites are given in the lower key and in .
Paper: Combined impacts of prolonged drought and warming on plant size and foliar chemistry. Colin M Orians, et al. Ann Bot. 2019 Aug;124(1):41-52. PMC6676383, Fig. 5
Pathway figure: Metabolic pathway map showing fold changes of leaf metabolite concentrations of Plantago lanceolata subjected to different precipitation and temperature treatments
